A lipid-related gene of Saccharomyces cerevisiae S288c (LIPID MAPS Proteome Database).

EC Number: 2.7.1.91
Biophysicochemical Properties: Kinetic parameters: KM=7.7 uM for dihydrosphingosine {ECO:0000269 PubMed:9677363}; KM=25 uM for ATP {ECO:0000269 PubMed:9677363};
Catalytic Activity: ATP + phytosphingosine = ADP + phytosphingosine 1-phosphate.
Catalytic Activity: ATP + sphinganine = ADP + sphinganine 1- phosphate.
Function: Catalyzes the phosphorylation of the sphingoid long chain bases dihydrosphingosine (DHS or sphinganine) and phytosphingosine (PHS) to form dihydrosphingosine 1-phosphate (DHS-1P) and phytosphingosine 1-phosphate (PHS-1P) respectively. Involved in the biosynthesis of sphingolipids and ceramides. Required with LCB3 for an effective incorporation of DHS into ceramides through a phosphorylation-dephosphorylation cycle. Involved in heat-induced transient cell cycle arrest. Accumulation of phosphorylated sphingoid long chain bases (LCBPs) stimulates calcium influx and activates calcineurin signaling. Involved in heat-stress resistance. {ECO:0000269 PubMed:11056159, ECO:0000269 PubMed:11102354, ECO:0000269 PubMed:11278643, ECO:0000269 PubMed:11795842, ECO:0000269 PubMed:11967828, ECO:0000269 PubMed:12493772, ECO:0000269 PubMed:16141212, ECO:0000269 PubMed:9677363}.
Ptm: Phosphorylated by the cyclin-CDKs PCL1-PHO85 and PCL2-PHO85. Phosphorylation is a prerequisite to ubiquitination. The phosphorylation level depends on sterol composition and may also be involved in subcellular location. {ECO:0000269 PubMed:15598647, ECO:0000269 PubMed:16141212, ECO:0000269 PubMed:17330950, ECO:0000269 PubMed:18407956, ECO:0000269 PubMed:19779198}.
Ptm: Ubiquitinated. The ubiquitination leads to degradation in the vacuole. {ECO:0000269 PubMed:15598647}.
Similarity: Contains 1 DAGKc domain. {ECO:0000255 PROSITE- ProRule:PRU00783}.
Subcellular Location: Cell membrane; Peripheral membrane protein. Endoplasmic reticulum membrane; Peripheral membrane protein. Late endosome membrane; Peripheral membrane protein. Golgi apparatus membrane; Peripheral membrane protein.
KEGG pathways: Sphingolipid metabolism
Reactome pathways: Association of TriC/CCT with target proteins during biosynthesis
GO function: ATP binding (IEA); D-erythro-sphingosine kinase activity (IDA); diacylglycerol kinase activity (IEA); NAD+ kinase activity (IEA); sphinganine kinase activity (IEA)
GO process: calcium-mediated signaling (IMP); protein kinase C-activating G-protein coupled receptor signaling pathway (IEA); sphingolipid metabolic process (IDA)
GO component: cortical endoplasmic reticulum (IDA); endoplasmic reticulum (IDA); endosome (IEA); Golgi apparatus (IDA); plasma membrane (IDA)
Domains: ATP-NAD kinase-like domain; Diacylglycerol kinase, catalytic domain

Name of this entry: LCB4, sphinganine kinase LCB4 (Saccharomyces cerevisiae S288c).